MIR659 (microRNA 659)
Signalling relations curated in SPIKE. Organism: Homo sapiens.

Downstream: MIR659 inhibits (-) GRN. Luciferase activity assay [Rademakers 2008, PMID 18723524]